MNXR106708: anthranilate,NADPH:oxygen oxidoreductase (1,2-hydroxylating, deaminating, decarboxylating)

Reaction: CO2 + NADP(+) + NH4(+) + catechol = anthranilate + 3 H(+) + O2 + NADPH
Mass and charge balanced.
Compounds:
- CO2 (MNXM13; chebi:16526), CO2, charge 0, SMILES O=C=O
- NADP(+) (MNXM5; chebi:58349), C21H25N7O17P3, charge -3, SMILES NC(=O)C1=CC=C[N+]([C@@H]2O[C@H](COP(=O)([O-])OP(=O)([O-])OC[C@H]3O[C@@H](N4C=NC5=C4N=CN=C5N)[C@H](OP(=O)([O-])[O-])[C@@H]3O)[C@@H](O)[C@H]2O)=C1
- NH4(+) (MNXM729302; chebi:28938), H4N, charge 1, SMILES [H][N+]([H])([H])[H]
- catechol (MNXM731896; chebi:18135), C6H6O2, charge 0, SMILES OC1=CC=CC=C1O
- anthranilate (MNXM188; chebi:16567), C7H6NO2, charge -1, SMILES NC1=C(C(=O)[O-])C=CC=C1
- H(+) (MNXM1; mnx:PROTON), H, charge 1, SMILES [H+]
- O2 (MNXM735438; chebi:15379), O2, charge 0, SMILES O=O
- NADPH (MNXM738702; chebi:57783), C21H26N7O17P3, charge -4, SMILES NC(=O)C1=CN([C@@H]2O[C@H](COP(=O)([O-])OP(=O)([O-])OC[C@H]3O[C@@H](N4C=NC5=C4N=CN=C5N)[C@H](OP(=O)([O-])[O-])[C@@H]3O)[C@@H](O)[C@H]2O)C=CC1
EC numbers: 1.14.12.1 (anthranilate 1,2-dioxygenase (deaminating, decarboxylating))

The same reaction in each source database:
- BiGG ANDO2: CO2 CO2 + Nicotinamide adenine dinucleotide phosphate + Ammonia + Catechol = Anthranilate + Nicotinamide adenine dinucleotide phosphate - reduced + O2 O2
- KEGG R00825 (anthranilate,NADPH:oxygen oxidoreductase (1,2-hydroxylating, deaminating, decarboxylating)): Anthranilate + Oxygen + NADPH + H+ <=> Catechol + Ammonia + CO2 + NADP+
- Rhea 11072: anthranilate + NADPH + O2 + 3 H(+) = catechol + NH4(+) + CO2 + NADP(+)
- ModelSEED rxn00595 (Anthranilate,NADPH:oxygen oxidoreductase (1,2-hydroxylating, deaminating, decarboxylating); Anthranilate,NADPH:oxygen oxidoreductase (1,2-hydroxylating,; R00825; anthranilate 1,2-dioxygenase (deaminating, decarboxylating); anthranilate hydroxylase; anthranilate,NAD(P)H:oxygen oxidoreductase (1,2-hydroxylating, deaminating, decarboxylating); anthranilate,NADPH:oxygen oxidoreductase (1,2-hydroxylating, deaminating, decarboxylating); anthranilic acid hydroxylase; anthranilic hydroxylase; deaminating, decarboxylating)): NADPH + O2 + 3 H+ + Anthranilate = NADP + CO2 + NH3 + Catechol
